Pathway figure: Model for how cysB mutations confer mecillinam resistance
Paper: Upregulation of PBP1B and LpoB in cysB Mutants Confers Mecillinam (Amdinocillin) Resistance in Escherichia coli. Elisabeth Thulin, et al. Antimicrob Agents Chemother. 2019 Oct;63(10):e00612-19. PMC6761508, F2
Automatic matches of the figure's words to Homo sapiens gene names (unchecked): MECR

Caption: Model for how cysB mutations confer mecillinam resistance. In a ΔcysB mutant, the cysteine level is reduced and, as a result, the cysteine/cystine shuttle system (, ) cannot provide the periplasm with enough reducing agents, which results in a stress response that changes the expression levels of >450 proteins, including increases in LpoB and PBP1B levels. The increases in LpoB and PBP1B levels allow cell wall biosynthesis via an alternative pathway, bypassing the need for functional PBP2. Microscopy studies of the wild-type strain and the cysB mutant, with and without mecillinam, show that both strains are rod-shaped in the absence of mecillinam and spherical in the presence of mecillinam, with the difference being that the loss of functional PBP2 through mecillinam inhibition is not lethal in cysB mutants.
